Relations of Homo sapiens EXO5 in Comparative Toxicogenomics Database, through Pathway Commons
Gene-to-gene relations here were derived automatically, often by joining two papers through a shared chemical. They need not mean that one gene acts on the other.

EXO5 has its expression controlled by NOG [PMID 27188386].
EXO5 is affected by 2,3,7,8-tetrachlorodibenzodioxine [PMID 21570461, 22574217, 29704546, 33387578]; 4,4'-sulfonyldiphenol [PMID 31601247]; CH-223191 [PMID 29704546]; Silver [PMID 26014281]; aristolochic acid A [PMID 33212167]; atrazine [PMID 22378314]; benzo[a]pyrene [PMID 27901495, 32234424]; bisphenol A [PMID 28505145, 31601247]; butanal [PMID 26079696]; calcitriol [PMID 21592394]; cisplatin [PMID 27392435, 27594783]; copper(II) sulfate [PMID 19549813]; crocidolite asbestos [PMID 29523930]; cyclosporin A [PMID 25562108]; dicrotophos [PMID 28302478]; dorsomorphin [PMID 27188386]; fulvestrant [PMID 31601247]; iron dichloride [PMID 35984750]; leflunomide [PMID 28988120]; niclosamide [PMID 36318118]; paracetamol [PMID 22230336]; sunitinib [PMID 31533062]; temozolomide [PMID 31758290]; testosterone [PMID 21592394]; valproic acid [PMID 23179753, 26272509, 27188386, 28001369].